aldh1l1 (ZFIN:ZDB-GENE-100519-4)
GO-CAM causal activity model. Organism: Danio rerio.

Annotated activities:
- aldh1l1 has formyltetrahydrofolate dehydrogenase activity [direct assay: PMID 20381623, PMID 25849409]
- aldh1l1 has hydrolase activity [direct assay: PMID 20381623]
- aldh1l1 acts causally upstream of or within heart development [mutant phenotype: PMID 24747731]
- aldh1l1 acts causally upstream of or within neural crest cell migration [mutant phenotype: PMID 24747731]
- aldh1l1 acts causally upstream of or within gastrulation [mutant phenotype: PMID 24747731]
- aldh1l1 acts causally upstream of or within embryonic viscerocranium morphogenesis [mutant phenotype: PMID 24747731]
- aldh1l1 acts causally upstream of or within neuromast deposition [mutant phenotype: PMID 24747731]
Other statements:
- aldh1l1 (located in cytosol) [sequence similarity: PMID 25549576]